# alcohol dehydrogenase (NADP+)
KEGG ortholog K13979
Symbol: yahK
EC: 1.1.1.2

Reactions catalysed:
* Ethanol + NADP+ <=> Acetaldehyde + NADPH + H+ (R00746)
* Glycerol + NADP+ <=> D-Glyceraldehyde + NADPH + H+ (R01041)

Pathways:
* Glycolysis / Gluconeogenesis (map00010)
* Glycerolipid metabolism (map00561)
* Pyruvate metabolism (map00620)
* Metabolic pathways (map01100)
* Biosynthesis of secondary metabolites (map01110)
* Microbial metabolism in diverse environments (map01120)

Functional classification:
* Enzymes > 1. Oxidoreductases > 1.1  Acting on the CH-OH group of donors > 1.1.1  With NAD+ or NADP+ as acceptor > 1.1.1.2  alcohol dehydrogenase (NADP+)

Genes in model organisms:
* Escherichia coli K-12 MG1655: yahK
* Bacillus subtilis subsp. subtilis 168: adhA
* Mycobacterium tuberculosis H37Rv: adhC
* Pseudomonas aeruginosa PAO1: PA2275

Cross-references:
* COG: COG1064
* GO: 0008106

References:
* Pick A et al. Novel CAD-like enzymes from Escherichia coli K-12 as additional tools in chemical production. Appl Microbiol Biotechnol 97:5815-24 (2013) doi:10.1007/s00253-012-4474-5
* Rodriguez GM and Atsumi S. Toward aldehyde and alkane production by removing aldehyde reductase activity in Escherichia coli. Metab Eng 25:227-37 (2014) doi:10.1016/j.ymben.2014.07.012
